Organism: Legionella pneumophila subsp. pneumophila (strain Philadelphia 1 / ATCC 33152 / DSM 7513)

Sub-pathway: L-serine from 3-phospho-D-glycerate
Step 2 of 3: Phosphoserine aminotransferase, gene serC (lpg1418), UniProt Q5ZVM2, EC 2.6.1.52
  O-phospho-L-serine + 2-oxoglutarate = 3-phosphooxypyruvate + L-glutamate [RHEA:14329]
  4-(phosphooxy)-L-threonine + 2-oxoglutarate = (R)-3-hydroxy-2-oxo-4-phosphooxybutanoate + L-glutamate [RHEA:16573]
  Cofactors: pyridoxal 5'-phosphate
  Location: Cytoplasm
  Function: Catalyzes the reversible conversion of 3-phosphohydroxypyruvate to phosphoserine and of 3-hydroxy-2-oxo-4-phosphonooxybutanoate to phosphohydroxythreonine.
  Evidence for the pathway: by sequence model

Pathway: L-serine biosynthesis (amino-acid biosynthesis) in Legionella pneumophila subsp. pneumophila (strain Philadelphia 1 / ATCC 33152 / DSM 7513).
